Organism: Sus scrofa (Pig)

Member: (3R)-3-hydroxyacyl-CoA dehydrogenase, gene HSD17B8, UniProt Q9XT00, EC 1.1.1.n12, 1.1.1.62, 1.1.1.239
  a (3R)-3-hydroxyacyl-CoA + NAD(+) => a 3-oxoacyl-CoA + NADH + H(+) [RHEA:32711]
  17beta-estradiol + NAD(+) <=> estrone + NADH + H(+) [RHEA:24612]
  testosterone + NAD(+) => androst-4-ene-3,17-dione + NADH + H(+) [RHEA:14929]
  17beta-hydroxy-5alpha-androstan-3-one + NAD(+) => 5alpha-androstan-3,17-dione + NADH + H(+) [RHEA:41992]
  Location: Mitochondrion matrix
  Function: Required for the solubility and assembly of the heterotetramer 3-ketoacyl-[acyl carrier protein] (ACP) reductase functional complex (KAR or KAR1) that forms part of the mitochondrial fatty acid synthase (mtFAS). Alpha-subunit of the KAR complex, acts as scaffold protein, required for the stability of carbonyl reductase type-4 (CBR4, beta-subunit of the KAR complex) and for its 3-ketoacyl-ACP reductase activity, thereby participating in mitochondrial fatty acid biosynthesis. Catalyzes the NAD-dependent conversion of (3R)-3-hydroxyacyl-CoA into 3-ketoacyl-CoA (3-oxoacyl-CoA) with no chain length preference, this enzymatic activity is not needed for the KAR function. Prefers (3R)-3-hydroxyacyl-CoA over (3S)-3-hydroxyacyl-CoA and displays enzymatic activity only in the presence of NAD(+)(H). Cooperates with enoyl-CoA hydratase 1 in mitochondria, together they constitute an alternative route to the auxiliary enzyme pathways for the breakdown of Z-PUFA (cis polyunsaturated fatty acid) enoyl-esters. NAD-dependent 17-beta-hydroxysteroid dehydrogenase with highest activity towards estradiol (17beta-estradiol or E2). Has very low activity towards testosterone and dihydrotestosterone (17beta-hydroxy-5alpha-androstan-3-one). Primarily an oxidative enzyme, it can switch to a reductive mode determined in the appropriate physiologic milieu and catalyze the reduction of estrone (E1) to form biologically active 17beta-estradiol.
  Evidence for the pathway: by similarity

Pathway: fatty acid biosynthesis (lipid metabolism) in Sus scrofa (Pig).
